One subsystem of OptFlux repository model iLB1027, a genome-scale metabolic model of an organism that the file does not name: 1 reaction and 1 gene.
The model file names no subsystems; reactions are grouped by the subsystem or pathway that their identifiers have in BiGG, VMH, KEGG or MetaCyc, so a group may be only a fragment of its pathway.

1. GTP phosphohydrolase
   GTP + H2O -> H+ + Phosphate + GDP  (cytoplasm)
   Genes: G_304114

Subsystem: Nucleotide interconversion